palytoxin
Homo sapiens, Comparative Toxicogenomics Database, MeSH C010272

Palytoxin results in increased expression of mRNA:
- CYBB, NOS1, NOS2, NOS3, XDH (PMID 23142474)
- FOS (PMID 19716839)

Palytoxin results in increased expression of protein:
- NOS2 (PMID 23142474)

Interactions in context:
- MAPK7 mutant form inhibits the reaction [palytoxin results in increased expression of FOS mRNA] (PMID 19716839)
- U 0126 inhibits the reaction [palytoxin results in increased expression of FOS mRNA] (PMID 19716839)
- Ouabain inhibits the reaction [palytoxin results in increased phosphorylation of and results in increased activity of MAPK7 protein] (PMID 19716839)
- palytoxin results in increased phosphorylation of and results in increased activity of MAPK7 protein (PMID 19716839)

Effects on cell and tissue processes:
- palytoxin results in decreased actin filament organization, in Caco-2 Cells (PMID 17604342)
- palytoxin results in decreased cell-abiotic substrate adhesion, in Caco-2 Cells (PMID 17604342)
- palytoxin results in decreased cell population proliferation, in Caco-2 Cells (PMID 17604342)
- [Calcium deficiency co-treated with Sodium deficiency] inhibits the reaction [palytoxin results in decreased positive regulation of mitochondrial membrane potential], in Skin, Keratinocytes, Cell Line, Transformed (PMID 25066017)
- palytoxin results in decreased positive regulation of mitochondrial membrane potential, in Skin, Keratinocytes, Cell Line, Transformed (PMID 25066017)
- palytoxin results in increased positive regulation of necrotic cell death, in Skin, Keratinocytes, Cell Line, Transformed (PMID 25066017)
- palytoxin affects regulation of mitochondrial membrane potential, in Caco-2 Cells (PMID 17604342)
